R-S-Glutathione (cpd12076) in ModelSEED biochemistry

formula C10H15N3O6RS, charge -1, mass 305.0; SMILES *SC[C@H](NC(=O)CC[C@H]([NH3+])C(=O)[O-])C(=O)NCC(=O)[O-]

Synonyms: CPD-20939; a gamma-L-glutamyl-(S-alkyl)-L-cysteinyl-glycine; an S-alkylglutathione; an S-substituted glutathione

KEGG C02320; MetaCyc CPD-20939; ChEBI 90779

Formed in:
- GSH + RX <=> HX + R-S-Glutathione (rxn06401, EC 2.5.1.18)
- GSH + R-CN <=> HCN + R-S-Glutathione (rxn12154, EC 1.14.13.50, 2.5.1.18)
- GSH + Ester sulfate <=> Sulfate + H+ + R-S-Glutathione (rxn12155, EC 2.5.1.18)
- GSH + RX <=> R-S-Glutathione + C01318 (rxn31674, EC 2.5.1.18)
- GSH + RX <=> H+ + Halide + R-S-Glutathione (rxn39402)
- GSH + RH + CPD-20938 <=> H+ + R-S-Glutathione (rxn44925, EC 2.5.1.cf)
- GSH + RX <=> H+ + R-S-Glutathione + Sulfur-Acceptors (rxn49063)
- H2O [inside] + ATP [inside] + R-S-Glutathione [inside] => ADP [inside] + Phosphate [inside] + H+ [inside] + R-S-Glutathione [outside] (rxn49259)
- GSH + CPD-20938 + apo-[alkylcobalamin reductase] <=> H+ + R-S-Glutathione + cob(I)alamin-[alkylcobalamin reductase] (rxn51235)
Consumed in:
- H2O + R-S-Glutathione <=> L-Glutamate + H+ + R-S-Alanylglycine (rxn06528, EC 2.3.2.2)
- H2O + R-S-Glutathione <=> L-Glutamate + R-S-Cysteinylglycine (rxn11997, EC 2.3.2.2)
- H2O + R-S-Glutathione <=> Glycine + S-Substituted-Glutamyl-Cysteine (rxn54874)